# Glutathione S-transferase kappa 1 (GSTK1, UniProt Q9Y2Q3)

Organism: Homo sapiens
EC: 2.5.1.18
Copies in the complex: 2

## Function
Significant glutathione conjugating activity is found only with the model substrate, 1-chloro-2,4-dinitrobenzene (CDNB).

## Reactions catalysed
Aldophosphamide + Glutathione => 4-Glutathionyl cyclophosphamide + Water